Regulated entity: ERBB3
Type: protein
Organism: Homo sapiens
Identifier: P21860
Protein name: Receptor tyrosine-protein kinase erbB-3

Curated causal relations that act on it:
- ERBB2 (Receptor tyrosine-protein kinase erbB-2) up-regulates ERBB3 by binding.
  Evidence (PMID 8816440; Homo sapiens; Most breast, skin, lung, ovary, and gastrointestinal tract tumors express ErbB-3, and heterodimerization of this receptor with ErbB-2, may be involved in some cancers.): Although erbb-2 binds neither ligand, even in a heterodimeric receptor complex, it is the preferred heterodimer partner of the three other members, and it favors interaction with erbb-3.
  Evidence (PMID 12648465; Homo sapiens; Most breast, skin, lung, ovary, and gastrointestinal tract tumors express ErbB-3, and heterodimerization of this receptor with ErbB-2, may be involved in some cancers.): Although ErbB-2 binds no known ligand, when recruited into heterodimers it increases ligand binding affinity
- EREG (Proepiregulin) up-regulates ERBB3 by binding.
  Evidence (PMID 16829981; Homo sapiens): For example, betacellulin binds to and activates both erbb1 and erbb4, whereas epiregulin binds to erbb1, erbb3 and erbb4
  Evidence (PMID 22891299; Homo sapiens, breast cancer cell): For example, betacellulin binds to and activates both erbb1 and erbb4, whereas epiregulin binds to erbb1, erbb3 and erbb4
- NRG1 (Pro-neuregulin-1, membrane-bound isoform) up-regulates ERBB3 by binding.
  Evidence (PMID 7514177; Homo sapiens, breast cancer cell): The neuregulins (also called heregulins and neu differentiation factors) nrg-1 and nrg-2 bind erbb-3 and erbb-4;and nrg-3 and nrg-4 bind erbb-4 direct interaction between heregulin and the two proteins was demonstrated by chemical cross-linking experiments using 125i-heregulin followed by immunoprecipitation with antibodies specific for erbb2 or erbb3.
  Evidence (PMID 7477375; Homo sapiens, muscle): The neuregulins (also called heregulins and neu differentiation factors) nrg-1 and nrg-2 bind erbb-3 and erbb-4;and nrg-3 and nrg-4 bind erbb-4 direct interaction between heregulin and the two proteins was demonstrated by chemical cross-linking experiments using 125i-heregulin followed by immunoprecipitation with antibodies specific for erbb2 or erbb3.
- NRG2 (Pro-neuregulin-2, membrane-bound isoform) up-regulates ERBB3 by binding.
  Evidence (PMID 7514177; Homo sapiens, breast cancer cell): Direct interaction between heregulin and the two proteins was demonstrated by chemical cross-linking experiments using 125i-heregulin followed by immunoprecipitation with antibodies specific for erbb2 or erbb3.The neuregulins (also called heregulins and neu differentiation factors) nrg-1 and nrg-2 bind erbb-3 and erbb-4;and nrg-3 and nrg-4 bind erbb-4
- CDK5 (Cyclin-dependent kinase 5) up-regulates the activity of ERBB3 by phosphorylation at Thr873 (LLYSEAKtPIKWMAL), Ser1123 (RSRSRSRsPRPRGDS).
  Evidence (PMID 12824184; Rattus norvegicus, cerebral cortical neuron): We demonstrated that Cdk5 phosphorylated Ser-1176 in the neuregulin receptor ErbB2 and phosphorylated Thr-871 and Ser-1120 in the ErbB3 receptor. We identified the Ser-1120 sequence RSRSPR in ErbB3 as a novel phosphorylation consensus sequence of Cdk5. Finally, we found that Cdk5 activity is involved in neuregulin-induced Akt activity and neuregulin-mediated neuronal survival.
- EGFR (Epidermal growth factor receptor) up-regulates ERBB3 by phosphorylation at Tyr1289 (CPASEQGyEEMRAFQ), Tyr1276 (GGGPGGDyAAMGACP).
  Evidence (PMID 7929151; Homo sapiens, breast cancer cell): The erbb3 protein which possesses little or no intrinsic protein tyrosine kinase activiity is phosphorylated by the activated egf receptor protein tyrosine kinase on tyrosine residues within the yxxm sequence motif. These phosphorylated tyrosine residues interact with the p85 regulatory subunit of pi 3-kinase, which could result in the activation of the p110 catalytic subunit via a conformational mechanism.
- ERBB2 (Receptor tyrosine-protein kinase erbB-2) up-regulates the activity of ERBB3 by phosphorylation.
  Evidence (PMID 23912457; Homo sapiens): HER2 forms heterodimers with HER3 and thereby phosphorylates and activates HER3.
- ROR1 (Inactive tyrosine-protein kinase transmembrane receptor ROR1) up-regulates the activity of ERBB3 by phosphorylation.
  Evidence (PMID 22439932; Homo sapiens): Here we show that NKX2-1 induces the expression of the receptor tyrosine kinase-like orphan receptor 1 (ROR1), which in turn sustains a favorable balance between prosurvival PI3K-AKT and pro-apoptotic p38 signaling, in part through ROR1 kinase-dependent c-Src activation, as well as kinase activity-independent sustainment of the EGFR-ERBB3 association, ERBB3 phosphorylation, and consequential PI3K activation. ROR1 knockdown decreased phosphorylations of ERBB3, c-Src, and AKT in NKX2-1 + / ROR1 + NCI-H1975, SK-LC-5, and NCI-H358 cells.
- sapitinib (chemical) down-regulates ERBB3 by chemical inhibition.
  Evidence (Other; Homo sapiens; Selleck)
- RNF41 (E3 ubiquitin-protein ligase NRDP1) destabilizes ERBB3 by polyubiquitination.
  Evidence (PMID 12411582; Homo sapiens, HEK-293 cell): Nrdp1/FLRF is a ubiquitin ligase promoting ubiquitination and degradation of the epidermal growth factor receptor family member, ErbB3
- TWIST2 (Twist-related protein 2) represses the expression of ERBB3 by transcriptional regulation (indirect).
  Evidence (PMID 19051271; Homo sapiens, HGC-27 cell): we performed microarray analysis to compare the gene expression profiles in HGC-27 cells, with or without small interfering RNA (siRNA)-mediated depletion of TWIST. Our results showed that NF1, RAP1A, SRPX, RBL2, PFDN4, ILK, F2R, ERBB3, and MYB were up-regulated, whereas AKR1C2, FOS, GDF15, NR2F1, ATM, and CTPS were down-regulated after TWIST depletion
- LRIG1 (Leucine-rich repeats and immunoglobulin-like domains protein 1) down-regulates ERBB3 by ubiquitination.
  Evidence (PMID 16123311; Homo sapiens): We report upregulation of lrig1 transcript and protein upon egf stimulation, and physical association of the encoded protein with the four egfr orthologs of mammals. Upregulation of lrig1 is followed by enhanced ubiquitylation and degradation of egfr. The underlying mechanism involves recruitment of c-cbl, an e3 ubiquitin ligase that simultaneously ubiquitylates egfr and lrig1 and sorts them for degradation.